Organism: Mycobacterium bovis (strain BCG / Tokyo 172 / ATCC 35737 / TMC 1019)

Sub-pathway: dimethylallyl diphosphate from isopentenyl diphosphate
Step 1 of 1: Isopentenyl-diphosphate Delta-isomerase, gene idi (JTY_1759), UniProt C1AP18, EC 5.3.3.2
  isopentenyl diphosphate = dimethylallyl diphosphate [RHEA:23284]
  Cofactors: Mg(2+), Mn(2+)
  Location: Cytoplasm
  Function: Catalyzes the 1,3-allylic rearrangement of the homoallylic substrate isopentenyl (IPP) to its highly electrophilic allylic isomer, dimethylallyl diphosphate (DMAPP).
  Evidence for the pathway: by sequence model

Pathway: dimethylallyl diphosphate biosynthesis (isoprenoid biosynthesis) in Mycobacterium bovis (strain BCG / Tokyo 172 / ATCC 35737 / TMC 1019).
